Somatostatin Drug Metabolism Action Pathway (PW145978)

Organism: Homo sapiens
Category: Drug Action

Proteins
Somatostatin (SST, P61278)

Compounds and other labels in the diagram
Somatostatin